(glycyl-glycyl)GLP-2
Mus musculus, Comparative Toxicogenomics Database, MeSH C117499

Interactions in context:
- (glycyl-glycyl)GLP-2 inhibits the reaction [Indomethacin results in increased expression of IFNG protein] (PMID 10567023)
- (glycyl-glycyl)GLP-2 inhibits the reaction [Indomethacin results in increased expression of IL10 protein] (PMID 10567023)
- (glycyl-glycyl)GLP-2 inhibits the reaction [Indomethacin results in increased activity of MPO protein] (PMID 10567023)
- (glycyl-glycyl)GLP-2 inhibits the reaction [Indomethacin results in decreased expression of SLC2A2 mRNA] (PMID 10567023)
- (glycyl-glycyl)GLP-2 inhibits the reaction [Indomethacin results in increased expression of TNF protein] (PMID 10567023)
